serine/threonine-protein phosphatase 2B catalytic subunit
KEGG ortholog K04348
Symbol: PPP3C, CNA
EC: 3.1.3.16

Pathways:
- MAPK signaling pathway (map04010)
- Calcium signaling pathway (map04020)
- cGMP-PKG signaling pathway (map04022)
- Oocyte meiosis (map04114)
- Cellular senescence (map04218)
- Wnt signaling pathway (map04310)
- Axon guidance (map04360)
- VEGF signaling pathway (map04370)
- Osteoclast differentiation (map04380)
- C-type lectin receptor signaling pathway (map04625)
- Natural killer cell mediated cytotoxicity (map04650)
- Th1 and Th2 cell differentiation (map04658)
- Th17 cell differentiation (map04659)
- T cell receptor signaling pathway (map04660)
- B cell receptor signaling pathway (map04662)
- Long-term potentiation (map04720)
- Glutamatergic synapse (map04724)
- Dopaminergic synapse (map04728)
- Oxytocin signaling pathway (map04921)
- Glucagon signaling pathway (map04922)
- Renin secretion (map04924)
- Alzheimer disease (map05010)
- Amyotrophic lateral sclerosis (map05014)
- Prion disease (map05020)
- Pathways of neurodegeneration - multiple diseases (map05022)
- Amphetamine addiction (map05031)
- Tuberculosis (map05152)
- Human cytomegalovirus infection (map05163)
- Human T-cell leukemia virus 1 infection (map05166)
- Kaposi sarcoma-associated herpesvirus infection (map05167)
- Human immunodeficiency virus 1 infection (map05170)
- PD-L1 expression and PD-1 checkpoint pathway in cancer (map05235)
- Lipid and atherosclerosis (map05417)

Diseases:
- Early infantile epileptic encephalopathy (H00606)
- Infantile or early childhood epileptic encephalopathy (H02150)
- Arthrogryposis, cleft palate, craniosynostosis, and impaired intellectual development (H02641)

Functional classification:
- KEGG Orthology (KO) > Brite Hierarchies > Protein families: metabolism > Protein phosphatases and associated proteins
- Enzymes > 3. Hydrolases > 3.1  Acting on ester bonds > 3.1.3  Phosphoric-monoester hydrolases > 3.1.3.16  protein-serine/threonine phosphatase
- Protein phosphatases and associated proteins > Protein serine/threonine phosphatases > Phosphoprotein phosphatases (PPPs) > Calcineurin (PPP3/ PP2B) > Catalytic subunits

Genes in model organisms:
- Homo sapiens (human): PPP3CA, PPP3CB, PPP3CC
- Mus musculus (house mouse): Ppp3ca, Ppp3cb, Ppp3cc
- Drosophila melanogaster (fruit fly): CanA1, CanA-14F, Pp2B-14D
- Caenorhabditis elegans (nematode): tax-6
- Saccharomyces cerevisiae (budding yeast): CNA1, CMP2
- Rattus norvegicus (rat): Ppp3cc, Ppp3ca, Ppp3cb
- Danio rerio (zebrafish): ppp3cb, ppp3cca, ppp3ccb, ppp3ca
- Schizosaccharomyces pombe (fission yeast): ppb1

Cross-references:
- COG: COG0639
- GO: 0004723

References:
- Muramatsu T and Kincaid RL. Molecular cloning of a full-length cDNA encoding the catalytic subunit of human calmodulin-dependent protein phosphatase (calcineurin A alpha). Biochim Biophys Acta 1178:117-20 (1993) PMID:8392375
